Fatty acid biosynthesis in Actinobacillus pleuropneumoniae serotype 7 (strain AP76)

Class: Lipid metabolism

Member: Acyl carrier protein, gene acpP (APP7_1905), UniProt B3GZ71
  Location: Cytoplasm
  Function: Carrier of the growing fatty acid chain in fatty acid biosynthesis.
  Evidence for the pathway: by sequence model
Member: 3-hydroxydecanoyl-[acyl-carrier-protein] dehydratase, gene fabA (APP7_1976), UniProt B3H2V8, EC 4.2.1.59, 5.3.3.14
  a (3R)-hydroxyacyl-[ACP] = a (2E)-enoyl-[ACP] + H2O [RHEA:13097]
  (3R)-hydroxydecanoyl-[ACP] = (2E)-decenoyl-[ACP] + H2O [RHEA:41860]
  (2E)-decenoyl-[ACP] = (3Z)-decenoyl-[ACP] [RHEA:23568]
  Location: Cytoplasm
  Evidence for the pathway: by sequence model
